Organism: Clostridium tetani (strain Massachusetts / E88)

Sub-pathway: L-asparagine from L-aspartate (ammonia route)
Step 1 of 1: Aspartate--ammonia ligase, gene asnA (CTC_00781), UniProt Q897F7, EC 6.3.1.1
  L-aspartate + NH4(+) + ATP = L-asparagine + AMP + diphosphate + H(+) [RHEA:11372]
  Location: Cytoplasm
  Evidence for the pathway: by sequence model

Pathway: L-asparagine biosynthesis (amino-acid biosynthesis) in Clostridium tetani (strain Massachusetts / E88).
